Category: Adhesion;GPCR
Organism: Homo sapiens
Source: Almen2009, classes

Members (22):
- ADGRA2, ADGRB2, ADGRB3, ADGRD1, ADGRD2, ADGRE4P, ADGRE5, ADGRF2P, ADGRF3, ADGRF5, ADGRG1, ADGRG2, ADGRG4, ADGRG6, ADGRG7, ADGRL1, ADGRL3, ADGRL4, ADGRV1, CELSR1, CELSR2, CELSR3